Organism: Mycobacterium ulcerans (strain Agy99)

Sub-pathway: L-valine from pyruvate
Step 2 of 4: Ketol-acid reductoisomerase (NADP(+)), gene ilvC (MUL_1949), UniProt A0PPY3, EC 1.1.1.86
  (2R)-2,3-dihydroxy-3-methylbutanoate + NADP(+) = (2S)-2-acetolactate + NADPH + H(+) [RHEA:22068]
  (2R,3R)-2,3-dihydroxy-3-methylpentanoate + NADP(+) = (S)-2-ethyl-2-hydroxy-3-oxobutanoate + NADPH + H(+) [RHEA:13493]
  Cofactors: Mg(2+)
  Evidence for the pathway: by sequence model
Step 3 of 4: Dihydroxy-acid dehydratase, gene ilvD (MUL_1082), UniProt A0PMV4, EC 4.2.1.9
  (2R)-2,3-dihydroxy-3-methylbutanoate => 3-methyl-2-oxobutanoate + H2O [RHEA:24809]
  (2R,3R)-2,3-dihydroxy-3-methylpentanoate => (S)-3-methyl-2-oxopentanoate + H2O [RHEA:27694]
  Cofactors: [2Fe-2S] cluster, Mg(2+)
  Evidence for the pathway: by sequence model

Pathway: L-valine biosynthesis (amino-acid biosynthesis) in Mycobacterium ulcerans (strain Agy99).
